Organism: Mus musculus

Receptors in cell-cell communication lists:
Itgal (Integrin alpha-L): listed by Cain 2020, LIANA mouse consensus, OmniPath ligrecextra; PMID 32196115

Ligand: Lyz1
Protein name: Lysozyme C-1